MNXR140676: 1-butanol dehydrogenase (cytochrome c)

Reaction: butanal + 2 H(+) + 2 a reduced c-type cytochrome = 2 an oxidized c-type cytochrome + butan-1-ol
Mass and charge balanced.
Compounds:
- butanal (MNXM1017; chebi:15743), C4H8O, charge 0, SMILES CCCC=O
- H(+) (MNXM1; mnx:PROTON), H, charge 1, SMILES [H+]
- a reduced c-type cytochrome (MNXM731959; metacycM:Cytochromes-C-Reduced), C34H32FeN4O4S2*2, charge -2, SMILES [*]SC(C)C1=C(C)C2=CC3=C(C(C)S[*])C(C)=C4C=C5C(C)=C(CCC(=O)[O-])C6=[N+]5[Fe-2]5(N7C(=CC1=[N+]25)C(C)=C(CCC(=O)[O-])C7=C6)N43
- an oxidized c-type cytochrome (MNXM230; metacycM:Cytochromes-C-Oxidized), C34H32FeN4O4S2*2, charge -1, SMILES [*]SC(C)C1=C(C)C2=CC3=C(C(C)S[*])C(C)=C4C=C5C(C)=C(CCC(=O)[O-])C6=[N+]5[Fe-]5(N7C(=CC1=[N+]25)C(C)=C(CCC(=O)[O-])C7=C6)N43
- butan-1-ol (MNXM3230; chebi:28885), C4H10O, charge 0, SMILES CCCCO
EC numbers: 1.1.2.9 (1-butanol dehydrogenase (cytochrome c))

The same reaction in each source database:
- MetaCyc RXN-17642: butan-1-ol + 2 an oxidized c-type cytochrome => 1-butanal + 2 a reduced c-type cytochrome + 2 H+
